Receptor interacting protein kinase (RIPK) family
Organism: Homo sapiens
Source: scConnect, family

Members (5):
1. ANKK1, RIPK1, RIPK2, RIPK3, RIPK4